Left side:
- L-tyrosyl-[protein]: GENERIC:10136; reactive part L-tyrosine residue (CHEBI:46858)
- UTP [UTP(4−)]: CHEBI:46398; formula C9H11N2O15P3, charge -4; SMILES O=c1ccn([C@@H]2O[C@H](COP(=O)([O-])OP(=O)([O-])OP(=O)([O-])[O-])[C@@H](O)[C@H]2O)c(=O)[nH]1
Right side:
- O-(5'-uridylyl)-L-tyrosyl-[protein]: GENERIC:20238; reactive part uridylyl-L-tyrosine residue (CHEBI:90602)
- diphosphate [diphosphate(3−)]: CHEBI:33019; formula HO7P2, charge -3; SMILES O=P([O-])([O-])OP(=O)([O-])O
Reaction SMILES (left to right): *N[C@@H](CC1=CC=C(O)C=C1)C(*)=O.O=C1C=CN([C@@H]2O[C@H](COP(=O)([O-])OP(=O)([O-])OP(=O)([O-])[O-])[C@@H](O)[C@H]2O)C(=O)N1>>*N[C@@H](CC1=CC=C(OP(=O)([O-])OC[C@H]2O[C@@H](N3C=CC(=O)NC3=O)[C@H](O)[C@@H]2O)C=C1)C(*)=O.O=P([O-])([O-])OP(=O)([O-])O
Status: approved, chemically balanced.

Enzymes curated in Swiss-Prot (254 proteins, 254 organisms):
- Escherichia coli (strain K12): selO, Protein nucleotidyltransferase SelO (P77649; physiological direction left-to-right; experimental; PMID:32966796)
- Salmonella typhimurium (strain LT2 / SGSC1412 / ATCC 700720): ydiU, Protein nucleotidyltransferase YdiU (Q8ZPS5; physiological direction left-to-right; experimental; PMID:32966796)
- Aeromonas hydrophila subsp. hydrophila (strain ATCC 7966 / DSM 30187 / BCRC 13018 / CCUG 14551 / JCM 1027 / KCTC 2358 / NCIMB 9240 / NCTC 8049): ydiU, Protein nucleotidyltransferase YdiU (A0KQK0; by sequence model)
- Aeromonas salmonicida (strain A449): ydiU, Protein nucleotidyltransferase YdiU (A4SHK8; by sequence model)
- Agrobacterium fabrum (strain C58 / ATCC 33970) (Agrobacterium tumefaciens (strain C58)): ydiU, Protein nucleotidyltransferase YdiU (Q8UGU0; by sequence model)
- Albidiferax ferrireducens (strain ATCC BAA-621 / DSM 15236 / T118) (Rhodoferax ferrireducens): ydiU, Protein nucleotidyltransferase YdiU (Q21VU1; by sequence model)
- Alcanivorax borkumensis (strain ATCC 700651 / DSM 11573 / NCIMB 13689 / SK2): ydiU, Protein nucleotidyltransferase YdiU (Q0VLS6; by sequence model)
- Aliivibrio fischeri (strain ATCC 700601 / ES114) (Vibrio fischeri): ydiU, Protein nucleotidyltransferase YdiU (Q5E3Y2; by sequence model)
- Aliivibrio fischeri (strain MJ11) (Vibrio fischeri): ydiU, Protein nucleotidyltransferase YdiU (B5FG68; by sequence model)
- Aliivibrio salmonicida (strain LFI1238) (Vibrio salmonicida (strain LFI1238)): ydiU, Protein nucleotidyltransferase YdiU (B6EIM5; by sequence model)
- Alkalilimnicola ehrlichii (strain ATCC BAA-1101 / DSM 17681 / MLHE-1): ydiU, Protein nucleotidyltransferase YdiU (Q0A9T9; by sequence model)
- Alkaliphilus metalliredigens (strain QYMF): ydiU, Protein nucleotidyltransferase YdiU (A6TPX1; by sequence model)
- Anoxybacillus flavithermus (strain DSM 21510 / WK1): ydiU, Protein nucleotidyltransferase YdiU (B7GIH1; by sequence model)
- Aromatoleum aromaticum (strain DSM 19018 / LMG 30748 / EbN1) (Azoarcus sp. (strain EbN1)): ydiU, Protein nucleotidyltransferase YdiU (Q5NYD9; by sequence model)
- Azoarcus olearius: ydiU, Protein nucleotidyltransferase YdiU (A1K5T6; by sequence model)
- Azotobacter vinelandii (strain DJ / ATCC BAA-1303): ydiU, Protein nucleotidyltransferase YdiU (C1DHP3; by sequence model)
- Bacillus anthracis: ydiU, Protein nucleotidyltransferase YdiU (Q81YI0; by sequence model)
- Bacillus anthracis (strain A0248): ydiU, Protein nucleotidyltransferase YdiU (C3P3V9; by sequence model)
- Bacillus anthracis (strain CDC 684 / NRRL 3495): ydiU, Protein nucleotidyltransferase YdiU (C3LAB5; by sequence model)
- Bacillus cereus (strain 03BB102): ydiU, Protein nucleotidyltransferase YdiU (C1EME8; by sequence model)
- Bacillus cereus (strain AH187): ydiU, Protein nucleotidyltransferase YdiU (B7HZ82; by sequence model)
- Bacillus cereus (strain AH820): ydiU, Protein nucleotidyltransferase YdiU (B7JH71; by sequence model)
- Bacillus cereus (strain ATCC 10987 / NRS 248): ydiU, Protein nucleotidyltransferase YdiU (Q733Y5; by sequence model)
- Bacillus cereus (strain ATCC 14579 / DSM 31 / CCUG 7414 / JCM 2152 / NBRC 15305 / NCIMB 9373 / NCTC 2599 / NRRL B-3711): ydiU, Protein nucleotidyltransferase YdiU (Q813A5; by sequence model)
- Bacillus cereus (strain B4264): ydiU, Protein nucleotidyltransferase YdiU (B7H8P4; by sequence model)
- Bacillus cereus (strain G9842): ydiU, Protein nucleotidyltransferase YdiU (B7IQN3; by sequence model)
- Bacillus cereus (strain Q1): ydiU, Protein nucleotidyltransferase YdiU (B9ITN8; by sequence model)
- Bacillus cereus (strain ZK / E33L): ydiU, Protein nucleotidyltransferase YdiU (Q637V9; by sequence model)
- Bacillus cytotoxicus (strain DSM 22905 / CIP 110041 / 391-98 / NVH 391-98): ydiU, Protein nucleotidyltransferase YdiU (A7GQQ6; by sequence model)
- Bacillus mycoides (strain KBAB4) (Bacillus weihenstephanensis): ydiU, Protein nucleotidyltransferase YdiU (A9VNN2; by sequence model)
- Bacillus thuringiensis (strain Al Hakam): ydiU, Protein nucleotidyltransferase YdiU (A0RGR8; by sequence model)
- Bacillus thuringiensis subsp. konkukian (strain 97-27): ydiU, Protein nucleotidyltransferase YdiU (Q6HFT0; by sequence model)
- Bordetella avium (strain 197N): ydiU, Protein nucleotidyltransferase YdiU (Q2KYJ8; by sequence model)
- Bordetella bronchiseptica (strain ATCC BAA-588 / NCTC 13252 / RB50) (Alcaligenes bronchisepticus): ydiU, Protein nucleotidyltransferase YdiU (Q7WKJ9; by sequence model)
- Bordetella parapertussis (strain 12822 / ATCC BAA-587 / NCTC 13253): ydiU, Protein nucleotidyltransferase YdiU (Q7W954; by sequence model)
- Bordetella pertussis (strain Tohama I / ATCC BAA-589 / NCTC 13251): ydiU, Protein nucleotidyltransferase YdiU (Q7VZ47; by sequence model)
- Bordetella petrii (strain ATCC BAA-461 / DSM 12804 / CCUG 43448 / CIP 107267 / Se-1111R): ydiU, Protein nucleotidyltransferase YdiU (A9IT50; by sequence model)
- Bradyrhizobium diazoefficiens (strain JCM 10833 / BCRC 13528 / IAM 13628 / NBRC 14792 / USDA 110): ydiU, Protein nucleotidyltransferase YdiU (Q89MQ0; by sequence model)
- Bradyrhizobium sp. (strain BTAi1 / ATCC BAA-1182): ydiU, Protein nucleotidyltransferase YdiU (A5EIE5; by sequence model)
- Bradyrhizobium sp. (strain ORS 278): ydiU, Protein nucleotidyltransferase YdiU (A4YTC3; by sequence model)
- Brevibacillus brevis (strain 47 / JCM 6285 / NBRC 100599): ydiU, Protein nucleotidyltransferase YdiU (C0ZD92; by sequence model)
- Burkholderia ambifaria (strain ATCC BAA-244 / DSM 16087 / CCUG 44356 / LMG 19182 / AMMD) (Burkholderia cepacia (strain AMMD)): ydiU, Protein nucleotidyltransferase YdiU (Q0BEH1; by sequence model)
- Burkholderia ambifaria (strain MC40-6): ydiU, Protein nucleotidyltransferase YdiU (B1YRN5; by sequence model)
- Burkholderia cenocepacia (strain ATCC BAA-245 / DSM 16553 / LMG 16656 / NCTC 13227 / J2315 / CF5610) (Burkholderia cepacia (strain J2315)): ydiU, Protein nucleotidyltransferase YdiU (B4EBK8; by sequence model)
- Burkholderia cenocepacia (strain HI2424): ydiU, Protein nucleotidyltransferase YdiU (A0K832; by sequence model)
- Burkholderia lata (strain ATCC 17760 / DSM 23089 / LMG 22485 / NCIMB 9086 / R18194 / 383): ydiU, Protein nucleotidyltransferase YdiU (Q39FG3; by sequence model)
- Burkholderia mallei (strain ATCC 23344): ydiU, Protein nucleotidyltransferase YdiU (Q62JM7; by sequence model)
- Burkholderia mallei (strain NCTC 10229): ydiU, Protein nucleotidyltransferase YdiU (A2SBI7; by sequence model)
- Burkholderia multivorans (strain ATCC 17616 / 249): ydiU, Protein nucleotidyltransferase YdiU (A9AJS7; by sequence model)
- Burkholderia orbicola (strain AU 1054): ydiU, Protein nucleotidyltransferase YdiU (Q1BH70; by sequence model)
- Burkholderia orbicola (strain MC0-3): ydiU, Protein nucleotidyltransferase YdiU (B1JTT5; by sequence model)
- Burkholderia pseudomallei (strain 1106a): ydiU, Protein nucleotidyltransferase YdiU (A3NW79; by sequence model)
- Burkholderia pseudomallei (strain 1710b): ydiU, Protein nucleotidyltransferase YdiU (Q3JRF1; by sequence model)
- Burkholderia pseudomallei (strain K96243): ydiU, Protein nucleotidyltransferase YdiU (Q63V22; by sequence model)
- Burkholderia thailandensis (strain ATCC 700388 / DSM 13276 / CCUG 48851 / CIP 106301 / E264): ydiU, Protein nucleotidyltransferase YdiU (Q2SWN8; by sequence model)
- Burkholderia vietnamiensis (strain G4 / LMG 22486) (Burkholderia cepacia (strain R1808)): ydiU, Protein nucleotidyltransferase YdiU (A4JEZ0; by sequence model)
- Cereibacter sphaeroides (strain ATCC 17023 / DSM 158 / JCM 6121 / CCUG 31486 / LMG 2827 / NBRC 12203 / NCIMB 8253 / ATH 2.4.1.) (Rhodobacter sphaeroides): ydiU, Protein nucleotidyltransferase YdiU (Q3J3V1; by sequence model)
- Cereibacter sphaeroides (strain ATCC 17025 / ATH 2.4.3) (Rhodobacter sphaeroides): ydiU, Protein nucleotidyltransferase YdiU (A4WTS8; by sequence model)
- Cereibacter sphaeroides (strain ATCC 17029 / ATH 2.4.9) (Rhodobacter sphaeroides): ydiU, Protein nucleotidyltransferase YdiU (A3PII0; by sequence model)
- Cereibacter sphaeroides (strain KD131 / KCTC 12085) (Rhodobacter sphaeroides): ydiU, Protein nucleotidyltransferase YdiU (B9KQ40; by sequence model)
- Chromobacterium violaceum (strain ATCC 12472 / DSM 30191 / JCM 1249 / CCUG 213 / NBRC 12614 / NCIMB 9131 / NCTC 9757 / MK): ydiU, Protein nucleotidyltransferase YdiU (Q7NX94; by sequence model)
- Chromohalobacter israelensis (strain ATCC BAA-138 / DSM 3043 / CIP 106854 / NCIMB 13768 / 1H11) (Chromohalobacter salexigens): ydiU, Protein nucleotidyltransferase YdiU (Q1QUL6; by sequence model)
- Clostridium beijerinckii (strain ATCC 51743 / NCIMB 8052) (Clostridium acetobutylicum): ydiU, Protein nucleotidyltransferase YdiU (A6LWD4; by sequence model)
- Clostridium botulinum (strain 657 / Type Ba4): ydiU, Protein nucleotidyltransferase YdiU (C3KTA3; by sequence model)
- Clostridium botulinum (strain ATCC 19397 / Type A): ydiU, Protein nucleotidyltransferase YdiU (A7FT79; by sequence model)
- Clostridium botulinum (strain Alaska E43 / Type E3): ydiU, Protein nucleotidyltransferase YdiU (B2V536; by sequence model)
- Clostridium botulinum (strain Eklund 17B / Type B): ydiU, Protein nucleotidyltransferase YdiU (B2TJM9; by sequence model)
- Clostridium botulinum (strain Hall / ATCC 3502 / NCTC 13319 / Type A): ydiU, Protein nucleotidyltransferase YdiU (A5I133; by sequence model)
- Clostridium botulinum (strain Kyoto / Type A2): ydiU, Protein nucleotidyltransferase YdiU (C1FKS1; by sequence model)
- Clostridium botulinum (strain Langeland / NCTC 10281 / Type F): ydiU, Protein nucleotidyltransferase YdiU (A7GCN5; by sequence model)
- Clostridium botulinum (strain Loch Maree / Type A3): ydiU, Protein nucleotidyltransferase YdiU (B1KZF5; by sequence model)
- Clostridium botulinum (strain Okra / Type B1): ydiU, Protein nucleotidyltransferase YdiU (B1IJ78; by sequence model)
- Clostridium perfringens (strain 13 / Type A): ydiU, Protein nucleotidyltransferase YdiU (Q06373; by sequence model)
- Clostridium perfringens (strain ATCC 13124 / DSM 756 / JCM 1290 / NCIMB 6125 / NCTC 8237 / Type A): ydiU, Protein nucleotidyltransferase YdiU (Q0TV32; by sequence model)
- Clostridium perfringens (strain SM101 / Type A): ydiU, Protein nucleotidyltransferase YdiU (Q0SWV5; by sequence model)
- Colwellia psychrerythraea (strain 34H / ATCC BAA-681) (Vibrio psychroerythus): ydiU, Protein nucleotidyltransferase YdiU (Q47WD4; by sequence model)
- Corynebacterium efficiens (strain DSM 44549 / YS-314 / AJ 12310 / JCM 11189 / NBRC 100395): ydiU, Protein nucleotidyltransferase YdiU (Q8FP92; by sequence model)
- Corynebacterium glutamicum (strain ATCC 13032 / DSM 20300 / JCM 1318 / BCRC 11384 / CCUG 27702 / LMG 3730 / NBRC 12168 / NCIMB 10025 / NRRL B-2784 / 534): ydiU, Protein nucleotidyltransferase YdiU (Q8NP26; by sequence model)
- Corynebacterium glutamicum (strain R): ydiU, Protein nucleotidyltransferase YdiU (A4QF06; by sequence model)
- Cronobacter sakazakii (strain ATCC BAA-894) (Enterobacter sakazakii): ydiU, Protein nucleotidyltransferase YdiU (A7MNZ6; by sequence model)
- Cupriavidus metallidurans (strain ATCC 43123 / DSM 2839 / NBRC 102507 / CH34) (Ralstonia metallidurans): ydiU, Protein nucleotidyltransferase YdiU (Q1LM83; by sequence model)
- Cupriavidus pinatubonensis (strain JMP 134 / LMG 1197) (Cupriavidus necator (strain JMP 134)): ydiU, Protein nucleotidyltransferase YdiU (Q472B7; by sequence model)
- Cytophaga hutchinsonii (strain ATCC 33406 / DSM 1761 / CIP 103989 / NBRC 15051 / NCIMB 9469 / D465): ydiU, Protein nucleotidyltransferase YdiU (Q11T54; by sequence model)
- Dechloromonas aromatica (strain RCB): ydiU, Protein nucleotidyltransferase YdiU (Q478G7; by sequence model)
- Desulfotalea psychrophila (strain LSv54 / DSM 12343): ydiU, Protein nucleotidyltransferase YdiU (Q6AIT0; by sequence model)
- Dinoroseobacter shibae (strain DSM 16493 / NCIMB 14021 / DFL 12): ydiU, Protein nucleotidyltransferase YdiU (A8LHV2; by sequence model)
- Ectopseudomonas mendocina (strain ymp) (Pseudomonas mendocina): ydiU, Protein nucleotidyltransferase YdiU (A4XPR2; by sequence model)
- Enterobacter sp. (strain 638): ydiU, Protein nucleotidyltransferase YdiU (A4W9N5; by sequence model)
- Erwinia tasmaniensis (strain DSM 17950 / CFBP 7177 / CIP 109463 / NCPPB 4357 / Et1/99): ydiU, Protein nucleotidyltransferase YdiU (B2VEL5; by sequence model)
- Escherichia coli (strain 55989 / EAEC): ydiU, Protein nucleotidyltransferase YdiU (B7L6H9; by sequence model)
- Escherichia coli (strain ATCC 8739 / DSM 1576 / NBRC 3972 / NCIMB 8545 / WDCM 00012 / Crooks): ydiU, Protein nucleotidyltransferase YdiU (B1IQ50; by sequence model)
- Escherichia coli (strain K12 / DH10B): ydiU, Protein nucleotidyltransferase YdiU (B1XG13; by sequence model)
- Escherichia coli (strain K12 / MC4100 / BW2952): ydiU, Protein nucleotidyltransferase YdiU (C4ZYG8; by sequence model)
- Escherichia coli (strain SE11): ydiU, Protein nucleotidyltransferase YdiU (B6I8R1; by sequence model)
- Escherichia coli (strain SMS-3-5 / SECEC): ydiU, Protein nucleotidyltransferase YdiU (B1LE24; by sequence model)
- Escherichia coli (strain UTI89 / UPEC): ydiU, Protein nucleotidyltransferase YdiU (Q1RB89; by sequence model)
- Escherichia coli O127:H6 (strain E2348/69 / EPEC): ydiU, Protein nucleotidyltransferase YdiU (B7US45; by sequence model)
- Escherichia coli O139:H28 (strain E24377A / ETEC): ydiU, Protein nucleotidyltransferase YdiU (A7ZMH3; by sequence model)
- Escherichia coli O157:H7: ydiU, Protein nucleotidyltransferase YdiU (Q8X5W3; by sequence model)
- Escherichia coli O157:H7 (strain EC4115 / EHEC): ydiU, Protein nucleotidyltransferase YdiU (B5YPZ4; by sequence model)
- Escherichia coli O17:K52:H18 (strain UMN026 / ExPEC): ydiU, Protein nucleotidyltransferase YdiU (B7N544; by sequence model)
- Escherichia coli O1:K1 / APEC: ydiU, Protein nucleotidyltransferase YdiU (A1ABP2; by sequence model)
- Escherichia coli O45:K1 (strain S88 / ExPEC): ydiU, Protein nucleotidyltransferase YdiU (B7MAR7; by sequence model)
- Escherichia coli O6:H1 (strain CFT073 / ATCC 700928 / UPEC): ydiU, Protein nucleotidyltransferase YdiU (Q8FH30; by sequence model)
- Escherichia coli O6:K15:H31 (strain 536 / UPEC): ydiU, Protein nucleotidyltransferase YdiU (Q0THC2; by sequence model)
- Escherichia coli O7:K1 (strain IAI39 / ExPEC): ydiU, Protein nucleotidyltransferase YdiU (B7NTS5; by sequence model)
- Escherichia coli O81 (strain ED1a): ydiU, Protein nucleotidyltransferase YdiU (B7MVI5; by sequence model)
- Escherichia coli O9:H4 (strain HS): ydiU, Protein nucleotidyltransferase YdiU (A8A0P8; by sequence model)
- Escherichia fergusonii (strain ATCC 35469 / DSM 13698 / CCUG 18766 / IAM 14443 / JCM 21226 / LMG 7866 / NBRC 102419 / NCTC 12128 / CDC 0568-73): ydiU, Protein nucleotidyltransferase YdiU (B7LQ82; by sequence model)
- Exiguobacterium sp. (strain ATCC BAA-1283 / AT1b): ydiU, Protein nucleotidyltransferase YdiU (C4L4K4; by sequence model)
- Flavobacterium johnsoniae (strain ATCC 17061 / DSM 2064 / JCM 8514 / BCRC 14874 / CCUG 350202 / NBRC 14942 / NCIMB 11054 / UW101) (Cytophaga johnsonae): ydiU, Protein nucleotidyltransferase YdiU (A5FG48; by sequence model)
- Gemmatimonas aurantiaca (strain DSM 14586 / JCM 11422 / NBRC 100505 / T-27): ydiU, Protein nucleotidyltransferase YdiU (C1AED7; by sequence model)
- Geobacillus kaustophilus (strain HTA426): ydiU, Protein nucleotidyltransferase YdiU (Q5L2V9; by sequence model)
- Gloeobacter violaceus (strain ATCC 29082 / PCC 7421): ydiU, Protein nucleotidyltransferase YdiU (Q7NN18; by sequence model)
- Hahella chejuensis (strain KCTC 2396): ydiU, Protein nucleotidyltransferase YdiU (Q2SAE6; by sequence model)
- Halalkalibacterium halodurans (strain ATCC BAA-125 / DSM 18197 / FERM 7344 / JCM 9153 / C-125) (Bacillus halodurans): ydiU, Protein nucleotidyltransferase YdiU (Q9K5Z6; by sequence model)
- Herminiimonas arsenicoxydans: ydiU, Protein nucleotidyltransferase YdiU (A4G5V4; by sequence model)
- Hydrogenovibrio crunogenus (strain DSM 25203 / XCL-2) (Thiomicrospira crunogena): ydiU, Protein nucleotidyltransferase YdiU (Q31E14; by sequence model)
- Jannaschia sp. (strain CCS1): ydiU, Protein nucleotidyltransferase YdiU (Q28RE3; by sequence model)
- Klebsiella pneumoniae subsp. pneumoniae (strain ATCC 700721 / MGH 78578): ydiU, Protein nucleotidyltransferase YdiU (A6TAH1; by sequence model)
- Klebsiella variicola (strain 342) (Klebsiella pneumoniae): ydiU, Protein nucleotidyltransferase YdiU (B5XQE2; by sequence model)
- Lachnoclostridium phytofermentans (strain ATCC 700394 / DSM 18823 / ISDg) (Clostridium phytofermentans): ydiU, Protein nucleotidyltransferase YdiU (A9KM34; by sequence model)
- Maridesulfovibrio salexigens (strain ATCC 14822 / DSM 2638 / NCIMB 8403 / VKM B-1763) (Desulfovibrio salexigens): ydiU, Protein nucleotidyltransferase YdiU (C6C1K6; by sequence model)
- Marinomonas sp. (strain MWYL1): ydiU, Protein nucleotidyltransferase YdiU (A6VX63; by sequence model)
- Methylobacillus flagellatus (strain ATCC 51484 / DSM 6875 / VKM B-1610 / KT): ydiU, Protein nucleotidyltransferase YdiU (Q1H0D2; by sequence model)
- Methylococcus capsulatus (strain ATCC 33009 / NCIMB 11132 / Bath): ydiU, Protein nucleotidyltransferase YdiU (Q60B95; by sequence model)
- Methylorubrum extorquens (strain CM4 / NCIMB 13688) (Methylobacterium extorquens): ydiU, Protein nucleotidyltransferase YdiU (B7KWN1; by sequence model)
- Methylorubrum extorquens (strain PA1) (Methylobacterium extorquens): ydiU, Protein nucleotidyltransferase YdiU (A9W9J2; by sequence model)
- Methylorubrum populi (strain ATCC BAA-705 / NCIMB 13946 / BJ001) (Methylobacterium populi): ydiU, Protein nucleotidyltransferase YdiU (B1ZBT6; by sequence model)
- Moritella marina (Vibrio marinus): ydiU, Protein nucleotidyltransferase YdiU (Q9RA11; by sequence model)
- Mycobacterium sp. (strain JLS): ydiU, Protein nucleotidyltransferase YdiU (A3Q868; by sequence model)
- Mycobacterium sp. (strain KMS): ydiU, Protein nucleotidyltransferase YdiU (A1UNS0; by sequence model)
- Mycobacterium sp. (strain MCS): ydiU, Protein nucleotidyltransferase YdiU (Q1B1D0; by sequence model)
- Mycolicibacterium paratuberculosis (strain ATCC BAA-968 / K-10) (Mycobacterium paratuberculosis): ydiU, Protein nucleotidyltransferase YdiU (Q73V62; by sequence model)
- Mycolicibacterium smegmatis (strain ATCC 700084 / mc(2)155) (Mycobacterium smegmatis): ydiU, Protein nucleotidyltransferase YdiU (A0QV47; by sequence model)
- Myxococcus xanthus (strain DK1622): ydiU, Protein nucleotidyltransferase YdiU (Q1DDZ9; by sequence model)
- Nitrobacter hamburgensis (strain DSM 10229 / NCIMB 13809 / X14): ydiU, Protein nucleotidyltransferase YdiU (Q1QJ74; by sequence model)
- Nitrobacter winogradskyi (strain ATCC 25391 / DSM 10237 / CIP 104748 / NCIMB 11846 / Nb-255): ydiU, Protein nucleotidyltransferase YdiU (Q3SU34; by sequence model)
- Nitrosococcus oceani (strain ATCC 19707 / BCRC 17464 / JCM 30415 / NCIMB 11848 / C-107): ydiU, Protein nucleotidyltransferase YdiU (Q3JD89; by sequence model)
- Nitrosospira multiformis (strain ATCC 25196 / NCIMB 11849 / C 71): ydiU, Protein nucleotidyltransferase YdiU (Q2Y8V8; by sequence model)
- Nostoc punctiforme (strain ATCC 29133 / PCC 73102): ydiU, Protein nucleotidyltransferase YdiU (B2J918; by sequence model)
- Nostoc sp. (strain PCC 7120 / SAG 25.82 / UTEX 2576): ydiU, Protein nucleotidyltransferase YdiU (Q8YT50; by sequence model)
- Paenarthrobacter aurescens (strain TC1): ydiU, Protein nucleotidyltransferase YdiU (A1R9J0; by sequence model)
- Paraburkholderia phytofirmans (strain DSM 17436 / LMG 22146 / PsJN) (Burkholderia phytofirmans): ydiU, Protein nucleotidyltransferase YdiU (B2T421; by sequence model)
- Paraburkholderia xenovorans (strain LB400): ydiU, Protein nucleotidyltransferase YdiU (Q13YZ6; by sequence model)
- Pectobacterium atrosepticum (strain SCRI 1043 / ATCC BAA-672) (Erwinia carotovora subsp. atroseptica): ydiU, Protein nucleotidyltransferase YdiU (Q6D646; by sequence model)
- Pectobacterium carotovorum subsp. carotovorum (strain PC1): ydiU, Protein nucleotidyltransferase YdiU (C6DKP3; by sequence model)
- Pelagibacter ubique (strain HTCC1062): ydiU, Protein nucleotidyltransferase YdiU (Q4FMU2; by sequence model)
- Photobacterium profundum (strain SS9): ydiU, Protein nucleotidyltransferase YdiU (Q6LQK3; by sequence model)
- Polaromonas sp. (strain JS666 / ATCC BAA-500): ydiU, Protein nucleotidyltransferase YdiU (Q12AE5; by sequence model)
- Pseudarthrobacter chlorophenolicus (strain ATCC 700700 / DSM 12829 / CIP 107037 / JCM 12360 / KCTC 9906 / NCIMB 13794 / A6) (Arthrobacter chlorophenolicus): ydiU, Protein nucleotidyltransferase YdiU (B8H9H0; by sequence model)
- Pseudoalteromonas atlantica (strain T6c / ATCC BAA-1087): ydiU, Protein nucleotidyltransferase YdiU (Q15NS9; by sequence model)
- Pseudoalteromonas translucida (strain TAC 125): ydiU, Protein nucleotidyltransferase YdiU (Q3IJ32; by sequence model)
- Pseudomonas aeruginosa (strain ATCC 15692 / DSM 22644 / CIP 104116 / JCM 14847 / LMG 12228 / 1C / PRS 101 / PAO1): ydiU, Protein nucleotidyltransferase YdiU (Q9HUE6; by sequence model)
- Pseudomonas aeruginosa (strain LESB58): ydiU, Protein nucleotidyltransferase YdiU (B7V3B6; by sequence model)
- Pseudomonas aeruginosa (strain UCBPP-PA14): ydiU, Protein nucleotidyltransferase YdiU (Q02EZ4; by sequence model)
- Pseudomonas entomophila (strain DSM 28517 / CCUG 61470 / CECT 7985 / L48): ydiU, Protein nucleotidyltransferase YdiU (Q1IG73; by sequence model)
- Pseudomonas fluorescens (strain ATCC BAA-477 / NRRL B-23932 / Pf-5): ydiU, Protein nucleotidyltransferase YdiU (Q4KJF3; by sequence model)
- Pseudomonas fluorescens (strain Pf0-1): ydiU, Protein nucleotidyltransferase YdiU (Q3KJ68; by sequence model)
- Pseudomonas fluorescens (strain SBW25): ydiU, Protein nucleotidyltransferase YdiU (C3KBV5; by sequence model)
- Pseudomonas paraeruginosa (strain DSM 24068 / PA7) (Pseudomonas aeruginosa (strain PA7)): ydiU, Protein nucleotidyltransferase YdiU (A6VDE4; by sequence model)
- Pseudomonas putida (strain ATCC 47054 / DSM 6125 / CFBP 8728 / NCIMB 11950 / KT2440): ydiU, Protein nucleotidyltransferase YdiU (Q88CW2; by sequence model)
- Pseudomonas putida (strain ATCC 700007 / DSM 6899 / JCM 31910 / BCRC 17059 / LMG 24140 / F1): ydiU, Protein nucleotidyltransferase YdiU (A5WAA1; by sequence model)
- Pseudomonas putida (strain GB-1): ydiU, Protein nucleotidyltransferase YdiU (B0KN22; by sequence model)
- Pseudomonas putida (strain W619): ydiU, Protein nucleotidyltransferase YdiU (B1J2K5; by sequence model)
- Pseudomonas savastanoi pv. phaseolicola (strain 1448A / Race 6) (Pseudomonas syringae pv. phaseolicola (strain 1448A / Race 6)): ydiU, Protein nucleotidyltransferase YdiU (Q48P81; by sequence model)
- Pseudomonas syringae pv. syringae (strain B728a): ydiU, Protein nucleotidyltransferase YdiU (Q4ZZ58; by sequence model)
- Pseudomonas syringae pv. tomato (strain ATCC BAA-871 / DC3000): ydiU, Protein nucleotidyltransferase YdiU (Q87VB1; by sequence model)
- Ralstonia nicotianae (strain ATCC BAA-1114 / GMI1000) (Ralstonia solanacearum): ydiU, Protein nucleotidyltransferase YdiU (Q8XYL0; by sequence model)
- Rhizobium etli (strain ATCC 51251 / DSM 11541 / JCM 21823 / NBRC 15573 / CFN 42): ydiU, Protein nucleotidyltransferase YdiU (Q2KAV8; by sequence model)
- Rhizobium etli (strain CIAT 652): ydiU, Protein nucleotidyltransferase YdiU (B3PTN1; by sequence model)
- Rhizobium johnstonii (strain DSM 114642 / LMG 32736 / 3841) (Rhizobium leguminosarum bv. viciae): ydiU, Protein nucleotidyltransferase YdiU (Q1MJK8; by sequence model)
- Rhizobium leguminosarum bv. trifolii (strain WSM2304): ydiU, Protein nucleotidyltransferase YdiU (B5ZUP2; by sequence model)
- Rhizobium meliloti (strain 1021) (Ensifer meliloti) (Sinorhizobium meliloti): ydiU, Protein nucleotidyltransferase YdiU (Q92RB2; by sequence model)
- Rhizobium rhizogenes (strain K84 / ATCC BAA-868) (Agrobacterium radiobacter): ydiU, Protein nucleotidyltransferase YdiU (B9JBH4; by sequence model)
- Rhodococcus jostii (strain RHA1): ydiU, Protein nucleotidyltransferase YdiU (Q0SJ74; by sequence model)
- Rhodopirellula baltica (strain DSM 10527 / NCIMB 13988 / SH1): ydiU, Protein nucleotidyltransferase YdiU (Q7UKT5; by sequence model)
- Rhodopseudomonas palustris (strain ATCC BAA-98 / CGA009): ydiU, Protein nucleotidyltransferase YdiU (Q6N5D5; by sequence model)
- Rhodopseudomonas palustris (strain BisB18): ydiU, Protein nucleotidyltransferase YdiU (Q215P8; by sequence model)
- Rhodopseudomonas palustris (strain BisB5): ydiU, Protein nucleotidyltransferase YdiU (Q135R4; by sequence model)
- Rhodopseudomonas palustris (strain HaA2): ydiU, Protein nucleotidyltransferase YdiU (Q2IX60; by sequence model)
- Rhodopseudomonas palustris (strain TIE-1): ydiU, Protein nucleotidyltransferase YdiU (B3Q9Q2; by sequence model)
- Roseobacter denitrificans (strain ATCC 33942 / OCh 114) (Erythrobacter sp. (strain OCh 114)) (Roseobacter denitrificans): ydiU, Protein nucleotidyltransferase YdiU (Q164E9; by sequence model)
- Ruegeria pomeroyi (strain ATCC 700808 / DSM 15171 / DSS-3) (Silicibacter pomeroyi): ydiU, Protein nucleotidyltransferase YdiU (Q5LQK9; by sequence model)
- Ruegeria sp. (strain TM1040) (Silicibacter sp.): ydiU, Protein nucleotidyltransferase YdiU (Q1GI57; by sequence model)
- Saccharophagus degradans (strain 2-40 / ATCC 43961 / DSM 17024): ydiU, Protein nucleotidyltransferase YdiU (Q21HQ5; by sequence model)
- Salmonella agona (strain SL483): ydiU, Protein nucleotidyltransferase YdiU (B5F7F0; by sequence model)
- Salmonella arizonae (strain ATCC BAA-731 / CDC346-86 / RSK2980): ydiU, Protein nucleotidyltransferase YdiU (A9MEQ9; by sequence model)
- Salmonella choleraesuis (strain SC-B67): ydiU, Protein nucleotidyltransferase YdiU (Q57PU1; by sequence model)
- Salmonella dublin (strain CT_02021853): ydiU, Protein nucleotidyltransferase YdiU (B5FJ96; by sequence model)
- Salmonella enteritidis PT4 (strain P125109): ydiU, Protein nucleotidyltransferase YdiU (B5QVV6; by sequence model)
- Salmonella heidelberg (strain SL476): ydiU, Protein nucleotidyltransferase YdiU (B4TGI2; by sequence model)
- Salmonella newport (strain SL254): ydiU, Protein nucleotidyltransferase YdiU (B4T4P0; by sequence model)
- Salmonella paratyphi A (strain AKU_12601): ydiU, Protein nucleotidyltransferase YdiU (B5BA30; by sequence model)
- Salmonella paratyphi A (strain ATCC 9150 / SARB42): ydiU, Protein nucleotidyltransferase YdiU (Q5PH84; by sequence model)
- Salmonella paratyphi B (strain ATCC BAA-1250 / SPB7): ydiU, Protein nucleotidyltransferase YdiU (A9N229; by sequence model)
- Salmonella paratyphi C (strain RKS4594): ydiU, Protein nucleotidyltransferase YdiU (C0Q635; by sequence model)
- Salmonella schwarzengrund (strain CVM19633): ydiU, Protein nucleotidyltransferase YdiU (B4TUG2; by sequence model)
- Salmonella typhi: ydiU, Protein nucleotidyltransferase YdiU (Q8Z6I8; by sequence model)
- Shewanella baltica (strain OS155 / ATCC BAA-1091): ydiU, Protein nucleotidyltransferase YdiU (A3D9W6; by sequence model)
- Shewanella baltica (strain OS185): ydiU, Protein nucleotidyltransferase YdiU (A6WTL7; by sequence model)
- Shewanella baltica (strain OS195): ydiU, Protein nucleotidyltransferase YdiU (A9L650; by sequence model)
- Shewanella baltica (strain OS223): ydiU, Protein nucleotidyltransferase YdiU (B8E8D7; by sequence model)
- Shewanella denitrificans (strain OS217 / ATCC BAA-1090 / DSM 15013): ydiU, Protein nucleotidyltransferase YdiU (Q12JH7; by sequence model)
- Shewanella frigidimarina (strain NCIMB 400): ydiU, Protein nucleotidyltransferase YdiU (Q088P6; by sequence model)
- Shewanella halifaxensis (strain HAW-EB4): ydiU, Protein nucleotidyltransferase YdiU (B0TKD7; by sequence model)
- Shewanella loihica (strain ATCC BAA-1088 / PV-4): ydiU, Protein nucleotidyltransferase YdiU (A3Q9I6; by sequence model)
- Shewanella oneidensis (strain ATCC 700550 / JCM 31522 / CIP 106686 / LMG 19005 / NCIMB 14063 / MR-1): ydiU, Protein nucleotidyltransferase YdiU (Q8EJX6; by sequence model)
- Shewanella pealeana (strain ATCC 700345 / ANG-SQ1): ydiU, Protein nucleotidyltransferase YdiU (A8GZ99; by sequence model)
- Shewanella putrefaciens (strain CN-32 / ATCC BAA-453): ydiU, Protein nucleotidyltransferase YdiU (A4YBN4; by sequence model)
- Shewanella sp. (strain ANA-3): ydiU, Protein nucleotidyltransferase YdiU (A0L1Z0; by sequence model)
- Shewanella sp. (strain MR-4): ydiU, Protein nucleotidyltransferase YdiU (Q0HE08; by sequence model)
- Shewanella sp. (strain MR-7): ydiU, Protein nucleotidyltransferase YdiU (Q0I001; by sequence model)
- Shewanella sp. (strain W3-18-1): ydiU, Protein nucleotidyltransferase YdiU (A1RPL0; by sequence model)
- Shigella boydii serotype 18 (strain CDC 3083-94 / BS512): ydiU, Protein nucleotidyltransferase YdiU (B2U355; by sequence model)
- Shigella boydii serotype 4 (strain Sb227): ydiU, Protein nucleotidyltransferase YdiU (Q321G3; by sequence model)
- Shigella flexneri: ydiU, Protein nucleotidyltransferase YdiU (Q83L33; by sequence model)
- Shigella sonnei (strain Ss046): ydiU, Protein nucleotidyltransferase YdiU (Q3Z253; by sequence model)
- Shouchella clausii (strain KSM-K16) (Alkalihalobacillus clausii): ydiU, Protein nucleotidyltransferase YdiU (Q5WIY8; by sequence model)
- Sphingopyxis alaskensis (strain DSM 13593 / LMG 18877 / RB2256) (Sphingomonas alaskensis): ydiU, Protein nucleotidyltransferase YdiU (Q1GSU5; by sequence model)
- Stutzerimonas stutzeri (strain A1501) (Pseudomonas stutzeri): ydiU, Protein nucleotidyltransferase YdiU (A4VRA3; by sequence model)
- Synechococcus elongatus (strain ATCC 33912 / PCC 7942 / FACHB-805) (Anacystis nidulans R2): ydiU, Protein nucleotidyltransferase YdiU (Q8KPU0; by sequence model)
- Synechococcus sp. (strain ATCC 27144 / PCC 6301 / SAUG 1402/1) (Anacystis nidulans): ydiU, Protein nucleotidyltransferase YdiU (Q5N636; by sequence model)
- Synechocystis sp. (strain ATCC 27184 / PCC 6803 / Kazusa): ydiU, Protein nucleotidyltransferase YdiU (P73436; by sequence model)
- Syntrophotalea carbinolica (strain DSM 2380 / NBRC 103641 / GraBd1) (Pelobacter carbinolicus): ydiU, Protein nucleotidyltransferase YdiU (Q3A7T7; by sequence model)
- Teredinibacter turnerae (strain ATCC 39867 / T7901): ydiU, Protein nucleotidyltransferase YdiU (C5BUK5; by sequence model)
- Thermosynechococcus vestitus (strain NIES-2133 / IAM M-273 / BP-1): ydiU, Protein nucleotidyltransferase YdiU (Q8DIF6; by sequence model)
- Thioalkalivibrio sulfidiphilus (strain HL-EbGR7): ydiU, Protein nucleotidyltransferase YdiU (B8GQ83; by sequence model)
- Thiobacillus denitrificans (strain ATCC 25259 / T1): ydiU, Protein nucleotidyltransferase YdiU (Q3SEY2; by sequence model)
- Tolumonas auensis (strain DSM 9187 / NBRC 110442 / TA 4): ydiU, Protein nucleotidyltransferase YdiU (C4LAV8; by sequence model)
- Trichodesmium erythraeum (strain IMS101): ydiU, Protein nucleotidyltransferase YdiU (Q115Q9; by sequence model)
- Trichormus variabilis (strain ATCC 29413 / PCC 7937) (Anabaena variabilis): ydiU, Protein nucleotidyltransferase YdiU (Q3MED4; by sequence model)
- Variovorax paradoxus (strain S110): ydiU, Protein nucleotidyltransferase YdiU (C5CNS8; by sequence model)
- Vibrio atlanticus (strain LGP32) (Vibrio splendidus (strain Mel32)): ydiU, Protein nucleotidyltransferase YdiU (B7VL54; by sequence model)
- Vibrio campbellii (strain ATCC BAA-1116): ydiU, Protein nucleotidyltransferase YdiU (A7MV92; by sequence model)
- Vibrio cholerae serotype O1 (strain ATCC 39315 / El Tor Inaba N16961): ydiU, Protein nucleotidyltransferase YdiU (Q9KQR7; by sequence model)
- Vibrio parahaemolyticus serotype O3:K6 (strain RIMD 2210633): ydiU, Protein nucleotidyltransferase YdiU (Q87R88; by sequence model)
- Vibrio vulnificus (strain CMCP6): ydiU, Protein nucleotidyltransferase YdiU (Q8DG12; by sequence model)
- Vibrio vulnificus (strain YJ016): ydiU, Protein nucleotidyltransferase YdiU (Q7MMI2; by sequence model)
- Xanthomonas campestris pv. campestris (strain 8004): ydiU, Protein nucleotidyltransferase YdiU (Q4UVM9; by sequence model)
- Xanthomonas campestris pv. campestris (strain ATCC 33913 / DSM 3586 / NCPPB 528 / LMG 568 / P 25): ydiU, Protein nucleotidyltransferase YdiU (Q8P8F8; by sequence model)
- Xanthomonas campestris pv. campestris (strain B100): ydiU, Protein nucleotidyltransferase YdiU (B0RS12; by sequence model)
- Xanthomonas citri pv. citri (strain 306): ydiU, Protein nucleotidyltransferase YdiU (Q8PJY5; by sequence model)
- Xanthomonas euvesicatoria pv. vesicatoria (strain 85-10) (Xanthomonas campestris pv. vesicatoria): ydiU, Protein nucleotidyltransferase YdiU (Q3BSE3; by sequence model)
- Xanthomonas oryzae pv. oryzae (strain KACC10331 / KXO85): ydiU, Protein nucleotidyltransferase YdiU (Q5GZ99; by sequence model)
- Xanthomonas oryzae pv. oryzae (strain MAFF 311018): ydiU, Protein nucleotidyltransferase YdiU (Q2P2A9; by sequence model)
- Xanthomonas oryzae pv. oryzae (strain PXO99A): ydiU, Protein nucleotidyltransferase YdiU (B2SHR2; by sequence model)
- Xylella fastidiosa (strain 9a5c): ydiU, Protein nucleotidyltransferase YdiU (Q9PA99; by sequence model)
- Xylella fastidiosa (strain Temecula1 / ATCC 700964): ydiU, Protein nucleotidyltransferase YdiU (Q87A39; by sequence model)
- Yersinia pestis (strain Pestoides F): ydiU, Protein nucleotidyltransferase YdiU (A4TIN1; by sequence model)
- Yersinia pseudotuberculosis serotype I (strain IP32953): ydiU, Protein nucleotidyltransferase YdiU (Q66A11; by sequence model)
- Yersinia pseudotuberculosis serotype IB (strain PB1/+): ydiU, Protein nucleotidyltransferase YdiU (B2K5K6; by sequence model)
- Yersinia pseudotuberculosis serotype O:1b (strain IP 31758): ydiU, Protein nucleotidyltransferase YdiU (A7FHI1; by sequence model)
- Yersinia pseudotuberculosis serotype O:3 (strain YPIII): ydiU, Protein nucleotidyltransferase YdiU (B1JJ37; by sequence model)

Literature: PMID:32966796

These participants make up RHEA:83887: L-tyrosyl-[protein] + UTP = O-(5'-uridylyl)-L-tyrosyl-[protein] + diphosphate
